MNXR205559: reaction in the MetaNetX namespace

Reaction: S-[2-carboxy-1-(1 H-imidazol-4-yl)ethyl]-L-cysteine + glycine + L-glutamate = S-[2-carboxy-1-(1H-imidazol-4-yl)ethyl]glutathione + 2 H2O
Mass and charge balanced.
Compounds:
- S-[2-carboxy-1-(1 H-imidazol-4-yl)ethyl]-L-cysteine (MNXM165124; biggM:CE2089), C9H12N3O4S, charge -1, SMILES N[C@H](CSC(CC(=O)[O-])C1=CN=CN1)C(=O)O
- glycine (MNXM29; chebi:57305), C2H5NO2, charge 0, SMILES [NH3+]CC(=O)[O-]
- L-glutamate (MNXM741173; chebi:29985), C5H8NO4, charge -1, SMILES [NH3+][C@@H](CCC(=O)[O-])C(=O)[O-]
- S-[2-carboxy-1-(1H-imidazol-4-yl)ethyl]glutathione (MNXM169050; biggM:CE7220), C16H21N5O8S, charge -2, SMILES N[C@H](CCC([O-])=N[C@H](CSC(CC(=O)[O-])C1=CN=CN1)C(O)=NCC(=O)O)C(=O)O
- H2O (WATER; mnx:WATER), H2O, charge 0, SMILES [H]O[H]

The same reaction in each source database:
- VMH HMR_5336: 2 Water + S-[2-carboxy-1-(1H-imidazol-4-yl)ethyl]glutathione => L-glutamate + Glycine + S-[2-carboxy-1-(1 H-imidazol-4-yl)ethyl]-L-cysteine
